Pathway figure: Targeting PRDX2 to inhibit tumor growth and metastasis in triple-negative breast cancer: the role of FN1 and the PI3K/AKT/SP1 pathway
Paper: Targeting PRDX2 to inhibit tumor growth and metastasis in triple-negative breast cancer: the role of FN1 and the PI3K/AKT/SP1 pathway. Jiawei Zhou, et al. J Transl Med. 2025;23(NA). PMC11992733, F6
Candidate Homo sapiens genes, from OCR of the figure and alias matching: PRDX2, SP1, FN1

Caption: PRDX2 plays a pivotal role in breast cancer invasion and metastasis by activating the PI3K/AKT signaling pathway, subsequently promoting the binding of SP1 to the FN1 promoter
